Olfr1105 (MGI:MGI:3030939)
GO-CAM causal activity model. Organism: Mus musculus.

Annotated activities:
- Or5be3 acts causally upstream of or within G protein-coupled receptor signaling pathway [sequence alignment: PMID 14611657]
- Or5be3 acts causally upstream of or within sensory perception of smell [sequence alignment: PMID 14611657]
- Or5be3 has olfactory receptor activity [sequence alignment: PMID 14611657]
Other statements:
- Or5be3 (located in membrane) [sequence alignment: PMID 14611657]